Reaction: Fe2+ + Mesoporphyrin IX <-> 2 H+ + Mesoheme (SABIO-RK)
MetaNetX Reaction: MNXR130114

Bos taurus: ferrochelatase (EC 4.99.1.1), FECH (P22600). Source: Characterization of ferrochelatase in kidney and erythroleukemia cells (PMID 2310748).
  - Mesoporphyrin IX + Fe2+ => Mesoheme + H+; tissue kidney; rate law Michaelis-Menten; pH 8, 37 °C; Km(Fe2+) 3.51e-06 M, concentration(Mesoporphyrin IX) 1.5e-05 M, concentration(Fe2+) 2e-06 to 1e-05 M, Vmax 8.167e-06 mol s^-1 g^-1
  - Fe2+ + Mesoporphyrin IX => Mesoheme + H+; tissue kidney; rate law Michaelis-Menten; pH 8, 37 °C; Vmax 8.167e-06 mol s^-1 g^-1, Km(Mesoporphyrin IX) 1.25e-05 M, concentration(Fe2+) 1.5e-05 M
Rattus norvegicus: ferrochelatase (EC 4.99.1.1).
  - Mesoporphyrin IX + Fe2+ => Mesoheme + H+; rate law Michaelis-Menten; pH 7.8, 37 °C; Vmax 7.083e-06 mol s^-1 g^-1, Km(Fe2+) 3.74e-05 M, concentration(Mesoporphyrin IX) 5e-05 M, concentration(unknown compound) 0.75 mg/ml, concentration(Fe2+) 0 to 0.0002 M
  - Mesoporphyrin IX + Fe2+ => Mesoheme + H+; rate law Michaelis-Menten; pH 7.8, 37 °C; concentration(unknown compound) 0.75 mg/ml, Km(Mesoporphyrin IX) 2.67e-05 M, Vmax 7.083e-06 mol s^-1 g^-1, concentration(Mesoporphyrin IX) 0 to 0.0002 M, concentration(Fe2+) 0.0001 M